Pathway figure: The proposed mechanism by which telmisartan improves insulin sensitivity in obese db/db mice
Paper: Telmisartan ameliorates insulin sensitivity by activating the AMPK/SIRT1 pathway in skeletal muscle of obese db/db mice. Asuka Shiota, et al. Cardiovasc Diabetol. 2012;11:139-139. PMC3527353, Figure 6

Caption: A model of the proposed mechanism by which telmisartan improves insulin sensitivity in obese db/db mice. Telm: telmisartan; ▲: site of action; Ac: acetylated; P: phosphorylated; PGC1α: peroxisome proliferator-activated receptor-γ coactivator-1α; PPRE: PPAR response element.
